L-asparagine biosynthesis in Bacillus mycoides (strain KBAB4) (Bacillus weihenstephanensis)

Class: Amino-acid biosynthesis

Sub-pathway: L-asparagine from L-aspartate (ammonia route)
Step 1 of 1: Aspartate--ammonia ligase, gene asnA (BcerKBAB4_1672), UniProt A9VPK1, EC 6.3.1.1
  L-aspartate + NH4(+) + ATP = L-asparagine + AMP + diphosphate + H(+) [RHEA:11372]
  Location: Cytoplasm
  Evidence for the pathway: by sequence model
